Reaction: UDP-alpha-D-glucose:3-O-glucosyl-protopanaxadiol-type ginsenoside 2''-O-glucosyltransferase
KEGG reaction R12386

## Equation
UDP-glucose + Ginsenoside F2 <=> UDP + Ginsenoside Rd

## Compounds
  UDP (C00015, C9H14N2O12P2)
  UDP-glucose (C00029, C15H24N2O17P2)
  Ginsenoside Rd (C20725, C48H82O18)
  Ginsenoside F2 (C20779, C42H72O13)

## Substrate-product pairs
  Ginsenoside Rd / Ginsenoside F2 (RC00049)

## Pathways
  Biosynthesis of various plant secondary metabolites (map00999)
  Biosynthesis of secondary metabolites (map01110)

## Enzymes
  protopanaxadiol-type ginsenoside-3-O-glucoside 2''-O-glucosyltransferase (EC 2.4.1.365)

## Orthologs
  protopanaxadiol-type ginsenoside-3-O-glucoside 2''-O-glucosyltransferase (UGT94Q2, K23522)
